Organism: Brucella abortus (strain 2308)

Sub-pathway: sulfite from sulfate
Step 1 of 3: Sulfate adenylyltransferase subunit 2, gene cysD (BAB1_0193), UniProt Q2YP46, EC 2.7.7.4
  sulfate + ATP + H(+) = adenosine 5'-phosphosulfate + diphosphate [RHEA:18133]
  Function: With CysN forms the ATP sulfurylase (ATPS) that catalyzes the adenylation of sulfate producing adenosine 5'-phosphosulfate (APS) and diphosphate, the first enzymatic step in sulfur assimilation pathway. APS synthesis involves the formation of a high-energy phosphoric-sulfuric acid anhydride bond driven by GTP hydrolysis by CysN coupled to ATP hydrolysis by CysD.
  Evidence for the pathway: by sequence model

Pathway: hydrogen sulfide biosynthesis (sulfur metabolism) in Brucella abortus (strain 2308).
